Target: PHLDA3
Organism: Homo sapiens
Identifier: Q9Y5J5
Protein name: Pleckstrin homology-like domain family A member 3

Regulation collected from pathway and interaction resources:
1. AR (Androgen receptor) regulates transcription of PHLDA3 [HTRIdb; PMID 20610535]
2. TP53 (Cellular tumor antigen p53) induces transcription of PHLDA3 [JASPAR, PAZAR, ReMap, TFactS, DoRothEA confidence B; PMID 21394211]
3. TP73 (Tumor protein p73) regulates transcription of PHLDA3 [HTRIdb; PMID 21245298]

Intercellular roles and location: intracellular